Pathway figure: Hypoxia inducible factor and VEGF link the HIF/VHL and PI3K/Akt/mTOR signaling pathways
Paper: Genomic Analysis as the First Step toward Personalized Treatment in Renal Cell Carcinoma. Zofia Felicja Bielecka, et al. Front Oncol. 2014;4:194. PMC4110478, Figure 1
Candidate Homo sapiens genes, from OCR of the figure and alias matching: PTEN, VHL, EPO, LDHA, ADM

Caption: Hypoxia inducible factor and VEGF link the HIF/VHL and PI3K/Akt/mTOR signaling pathways. Vascular endothelial growth factor, together with other external growth factors, activates Akt, which in turn activates mTORC1 complex The PI3K (phosphoinositide 3-kinase) pathway may be overactive because of faulty or deficient phosphatase and tensin homolog (PTEN). mTORC1 is a protein complex that functions as a specific controller of protein synthesis. It is composed of mTOR itself, a regulatory-associated mTOR protein named Raptor, mammalian lethal with SEC13 protein 8 (MLST8) and GβL, a positive regulator of the rapamycin-sensitive pathway required for the nutrient-sensitive interaction between Raptor and mTOR. What is striking is that it has been shown that mTORC1 complex, when up-regulated, subsequently up-regulates the expression of HIF-1α subunit (–).Under conditions of lower oxygen tension (hypoxia), VHL tumor suppressor protein becomes inactivated, which results in constitutive activation of the HIF pathway. HIF protein is heterodimeric; it consists of two constitutively expressed subunits: β-subunit and an oxygen-sensitive α-subunit. The latter is not degraded in such conditions; therefore, it translocates to the nucleus. Inside the nucleus, it undergoes dimerization with HIF-β subunit to form transcriptionally active HIF. In consequence, HIF as a transcription factor starts to regulate many biological processes via hypoxia-inducible genes, such as: SDP1 (scan domain containing protein), GLUT1 (glucose-transporter 1), LDH (lactate dehydrogenase), EPO (erythropoietin), ADM (adrenomedullin), PDGFR-β (platelet-derived growth factor-β), TGF-α (tumor growth factor-α). Other genes activated by mTORC1 complex: p70S6 kinase, 4E-BP1 (4E-binding protein 1), eiF-4E (eukaryotic translation initiation factor 4E) (–).Under conditions of normal oxygen tension (normoxia), HIF-α subunit is hydroxylated by specific prolyl-hydroxylases and subsequently targeted for rapid proteasomal degradation. This is done by the VHL tumor suppressor protein, which is active at the time. In other words, HIF protein is degraded in proteasome when prolyl-hydroxylated α-subunits are targeted to the process of ubiquitination. It occurs by high-affinity binding to the VHL E3 ubiquitin ligase. Tumorigenic processes do not occur (, ).
